A biochemical reaction

[Equation]
Feruloyl-CoA + H2O <=> 4-Hydroxy-3-methoxy-benzaldehyde + Acetyl-CoA

[Compounds]
- H2O (C00001, H2O)
- Acetyl-CoA (C00024, C23H38N7O17P3S)
- Feruloyl-CoA (C00406, C31H44N7O19P3S)
- 4-Hydroxy-3-methoxy-benzaldehyde (C00755, C8H8O3)

Name of this reaction: feruloyl-CoA hydro-lyase/vanillin-lyase (acetyl-CoA-forming)
KEGG reaction R12566

[Enzymes]
- 4.2.1.102 Transferred to (EC 4.1.2.61)

[Orthologs]
- feruloyl-CoA hydratase/lyase (ferB, K18383)

[Comment]
- two-step reaction (see R05772+R05773)

[Cross-references]
- RHEA: 62415
